(4R,5R)-5-hydroxy-4-methyl-3-methylidenehexanoyl-[PedI polyketide synthase] (cpd48875) in ModelSEED biochemistry

formula C22H38N3O10PR2S, charge 0; SMILES *[NH2+][C@@H](COP(=O)([O-])OCC(C)(C)[C@@H](O)C(=O)NCCC(=O)NCCSC(=O)CC(=C)[C@@H](C)[C@@H](C)O)C(*)=O

MetaCyc PedI-intermediate-4

Formed in:
- H+ + (2E)-3-[(2R,3R)-3-hydroxybutan-2-yl]pent-2-enedioyl-[PedI polyketide synthase] <=> CO2 + (4R,5R)-5-hydroxy-4-methyl-3-methylidenehexanoyl-[PedI polyketide synthase] (rxn57485)
Consumed in:
- H+ + a malonyl-[PedD acyl-carrier protein] + (4R,5R)-5-hydroxy-4-methyl-3-methylidenehexanoyl-[PedI polyketide synthase] <=> CO2 + a holo [PedD acyl-carrier protein] + a 2-[(2R,5R,6R)-2-hydroxy-5,6-dimethyl-4-methylideneoxan-2-yl]acetyl-[PedI polyketide synthase] (rxn57936)